Relations of Homo sapiens H3C1 in PhosphoSitePlus, through Pathway Commons

H3C1 has its phosphorylation controlled by AKT1 [PMID 19363025, 20860994, 22158034, 23186163, 24719451, 25553095 and 3 more]; AKT2 [PMID 6281254, 10856237, 10911985, 10949293, 11314006, 11441012 and 188 more]; AURKA [PMID 6281254, 10856237, 10911985, 10949293, 11314006, 11784863 and 165 more]; AURKB [PMID 6281254, 10856237, 10911985, 10949293, 11314006, 11441012 and 191 more]; AURKC [PMID 6281254, 10856237, 10911985, 10949293, 11314006, 11784863 and 165 more]; CDK8 [PMID 6281254, 10856237, 10911985, 10949293, 11314006, 11784863 and 165 more]; CHEK1 [PMID 18066052, 18243098, 19407812, 20860994, 20948546, 21357687 and 11 more]; CHUK [PMID 6281254, 10856237, 10911985, 10949293, 11314006, 11784863 and 165 more]; HASPIN [PMID 15681610, 15846065, 17084365, 17644761, 17938195, 18617507 and 14 more]; IGF1R [PMID 19783980, 21156283, 21253578, 23312004, 25553095, 26175159 and 3 more]; JAK1 [PMID 19783980, 21156283, 21253578, 23312004, 25553095, 26175159 and 3 more]; JAK2 [PMID 19783980, 21156283, 21253578, 23312004, 25553095, 26175159 and 3 more]; MAP3K20 [PMID 11441012, 12082625, 12686604, 15010460, 15681610, 15684425 and 37 more]; PAK1 [PMID 6281254, 10856237, 10911985, 10949293, 11314006, 11784863 and 165 more]; PBK [PMID 6281254, 10856237, 10911985, 10949293, 11314006, 11784863 and 165 more]; PIM1 [PMID 6281254, 10856237, 10911985, 10949293, 11314006, 11784863 and 165 more]; PKM [PMID 18066052, 18243098, 19407812, 20860994, 20948546, 21357687 and 11 more]; PKN1 [PMID 18066052, 18243098, 19407812, 20860994, 20948546, 21357687 and 11 more]; PRKCA [PMID 20190764, 20228790, 25482560, 25553095, 28784805]; PRKCB [PMID 20190764, 20228790, 25482560, 25553095, 28784805]; PRKCD [PMID 19363025, 20860994, 22158034, 23186163, 24719451, 25553095 and 3 more]; PRKCQ [PMID 6281254, 10856237, 10911985, 10949293, 11314006, 11784863 and 165 more]; ROCK1 [PMID 6281254, 10856237, 10911985, 10949293, 11314006, 11441012 and 183 more]; RPS6KA3 [PMID 6281254, 10856237, 10911985, 10949293, 11314006, 11784863 and 165 more]; RPS6KA4 [PMID 11441012, 12082625, 12686604, 15010460, 15681610, 15684425 and 37 more].
H3C1 has its phosphorylation controlled by RPS6KA5 [PMID 6281254, 10856237, 10911985, 10949293, 11314006, 11441012 and 183 more]; TGM2 [PMID 6281254, 10856237, 10911985, 10949293, 11314006, 11441012 and 183 more]; TLK1 [PMID 6281254, 10856237, 10911985, 10949293, 11314006, 11784863 and 165 more]; TRPM6 [PMID 15681610, 15846065, 17084365, 17644761, 17938195, 18617507 and 16 more]; VRK1 [PMID 6281254, 10856237, 10911985, 10949293, 11314006, 11784863 and 173 more].
H3C1 has its state changed by PKN1 [PMID 16079795, 16603238, 18066052, 18243098, 19407812, 20860994 and 13 more].